MUC1 modulates TNF‐A‐induced 16HBE cells necroptosis
MUC1 downregulation promotes TNF‐α‐induced necroptosis in human bronchial epithelial cells via regulation of the RIPK1/RIPK3 pathway. Huojun Zhang, et al. J Cell Physiol. 2019 Sep;234(9):15080-15088. PMC6590293, F5

MUC1 modulates TNF‐α‐induced 16HBE cells necroptosis. MUC1‐CT binds RIPK1 when it is released from an epithelial cell in response to TNF‐α. Then, it affects the phosphorylation of RIPK1 at Ser166. Upon activation, RIPK1 recruits RIPK3 to necrosome to initiate necroptosis. 16HBE: human bronchial epithelial; RIPK1: receptor‐interacting protein kinase‐1; RIPK3: receptor‐interacting protein kinase‐3; TNF‐α: tumor necrosis factor‐α [Color figure can be viewed at wileyonlinelibrary.com]

Text mining of the figure suggests these Homo sapiens genes: TNF, TNFRSF1A, RIPK1, RIPK3
